3-dehydro-L-gulonate + ATP = 3-dehydro-L-gulonate 6-phosphate + ADP + H(+)
Rhea reaction RHEA:28222

Left side:
- 3-dehydro-L-gulonate: CHEBI:57655; formula C6H9O7, charge -1; SMILES O=C([O-])[C@@H](O)C(=O)[C@H](O)[C@@H](O)CO
- ATP [ATP(4−)]: CHEBI:30616; formula C10H12N5O13P3, charge -4; SMILES Nc1ncnc2c1ncn2[C@@H]1O[C@H](COP(=O)([O-])OP(=O)([O-])OP(=O)([O-])[O-])[C@@H](O)[C@H]1O
Right side:
- 3-dehydro-L-gulonate 6-phosphate: CHEBI:58774; formula C6H8O10P, charge -3; SMILES O=C([O-])[C@@H](O)C(=O)[C@H](O)[C@@H](O)COP(=O)([O-])[O-]
- ADP [ADP(3−)]: CHEBI:456216; formula C10H12N5O10P2, charge -3; SMILES Nc1ncnc2c1ncn2[C@@H]1O[C@H](COP(=O)([O-])OP(=O)([O-])[O-])[C@@H](O)[C@H]1O
- H(+) [hydron]: CHEBI:15378; formula H, charge 1; SMILES [H+]
Reaction SMILES (left to right): O=C([O-])[C@@H](O)C(=O)[C@H](O)[C@@H](O)CO.NC1=NC=NC2=C1N=CN2[C@@H]1O[C@H](COP(=O)([O-])OP(=O)([O-])OP(=O)([O-])[O-])[C@@H](O)[C@H]1O>>O=C([O-])[C@@H](O)C(=O)[C@H](O)[C@@H](O)COP(=O)([O-])[O-].NC1=NC=NC2=C1N=CN2[C@@H]1O[C@H](COP(=O)([O-])OP(=O)([O-])[O-])[C@@H](O)[C@H]1O.[H+]
Status: approved, chemically balanced.
Cross-references: EcoCyc RXN0-704; MetaCyc RXN0-704

Enzymes curated in Swiss-Prot (1 proteins, 1 organisms):
- Escherichia coli (strain K12): lyx, L-xylulose/3-keto-L-gulonate kinase (P37677; physiological direction left-to-right; experimental; PMID:11741871)

Literature: PMID:11741871
